4-Carboxy-2-hydroxy-6-methoxy-6-oxohexa-2,4-dienoate (cpd19610) in ModelSEED biochemistry

formula C8H6O7, charge -2, mass 216.0; SMILES COC(=O)/C=C(/C=C(\O)C(=O)[O-])C(=O)[O-]; InChIKey GMSSRLGBUSZBFV-DSLBBWRCSA-L

Synonyms: (2Z,4Z)-2-hydroxy-4-(2-methoxy-2-oxoethylidene)pent-2-enedioate; CHMOD

KEGG C18345; MetaCyc CPD-13530

Formed in:
- O2 + 3-O-Methylgallate => H+ + 4-Carboxy-2-hydroxy-6-methoxy-6-oxohexa-2,4-dienoate (rxn16132, EC 1.13.11.-)
- Methanol + 2-Pyrone-4,6-dicarboxylate => 4-Carboxy-2-hydroxy-6-methoxy-6-oxohexa-2,4-dienoate (rxn16134)
Consumed in:
- H2O + 4-Carboxy-2-hydroxy-6-methoxy-6-oxohexa-2,4-dienoate => H+ + Methanol + 4-Carboxy-2-hydroxyhexa-2,4-dienedioate (rxn16133)
- H2O + 4-Carboxy-2-hydroxy-6-methoxy-6-oxohexa-2,4-dienoate => H+ + Methanol + CPD-185 (rxn21198)
- H2O + 4-Carboxy-2-hydroxy-6-methoxy-6-oxohexa-2,4-dienoate => H+ + Methanol + 4-Oxalomesaconate (rxn39934)